Curated chemical-gene interactions, Comparative Toxicogenomics Database
Organism: Rattus norvegicus

Interactions in context:
- the compound inhibits the reaction [Angiotensin II results in increased expression of ACTA2 mRNA] (PMID 39218321)
- the compound inhibits the reaction [Angiotensin II results in increased expression of ACTA2 protein] (PMID 39218321)
- the compound inhibits the reaction [Cisplatin results in increased expression of CASP3 protein] (PMID 34569348)
- the compound inhibits the reaction [Cisplatin results in increased expression of CASP9 protein] (PMID 34569348)
- the compound inhibits the reaction [Angiotensin II results in increased expression of COL1A1 mRNA] (PMID 39218321)
- the compound inhibits the reaction [Angiotensin II results in increased expression of COL3A1 mRNA] (PMID 39218321)
- the compound inhibits the reaction [Angiotensin II results in decreased expression of HMOX1 mRNA] (PMID 39218321)
- the compound inhibits the reaction [Cisplatin results in increased expression of IL1B protein] (PMID 34569348)
- the compound inhibits the reaction [Cisplatin results in increased expression of IL6 protein] (PMID 34569348)
- bisphenol A diglycidyl ether inhibits the reaction [the compound inhibits the reaction [[Oxygen deficiency co-treated with Blood Glucose deficiency] results in increased phosphorylation of MAPK1 protein]] (PMID 27274199)
- the compound inhibits the reaction [[Oxygen deficiency co-treated with Blood Glucose deficiency] results in increased phosphorylation of MAPK1 protein] (PMID 27274199)
- bisphenol A diglycidyl ether inhibits the reaction [the compound inhibits the reaction [[Oxygen deficiency co-treated with Blood Glucose deficiency] results in increased phosphorylation of MAPK3 protein]] (PMID 27274199)
- the compound inhibits the reaction [[Oxygen deficiency co-treated with Blood Glucose deficiency] results in increased phosphorylation of MAPK3 protein] (PMID 27274199)
- bisphenol A diglycidyl ether inhibits the reaction [the compound inhibits the reaction [[Oxygen deficiency co-treated with Blood Glucose deficiency] results in increased phosphorylation of MAPK8 protein]] (PMID 27274199)
- the compound inhibits the reaction [[Oxygen deficiency co-treated with Blood Glucose deficiency] results in increased phosphorylation of MAPK8 protein] (PMID 27274199)
- bisphenol A diglycidyl ether inhibits the reaction [the compound inhibits the reaction [[Oxygen deficiency co-treated with Blood Glucose deficiency] results in increased phosphorylation of MAPK9 protein]] (PMID 27274199)
- the compound inhibits the reaction [[Oxygen deficiency co-treated with Blood Glucose deficiency] results in increased phosphorylation of MAPK9 protein] (PMID 27274199)
- bisphenol A diglycidyl ether inhibits the reaction [the compound inhibits the reaction [[Oxygen deficiency co-treated with Blood Glucose deficiency] results in increased expression of MMP2 protein]] (PMID 27274199)
- the compound inhibits the reaction [Angiotensin II results in increased expression of MMP2 mRNA] (PMID 39218321)
- the compound inhibits the reaction [[Oxygen deficiency co-treated with Blood Glucose deficiency] results in increased expression of MMP2 protein] (PMID 27274199)
- bisphenol A diglycidyl ether inhibits the reaction [the compound inhibits the reaction [[Oxygen deficiency co-treated with Blood Glucose deficiency] results in increased expression of MMP9 protein]] (PMID 27274199)
- the compound inhibits the reaction [[Oxygen deficiency co-treated with Blood Glucose deficiency] results in increased expression of MMP9 protein] (PMID 27274199)
- the compound inhibits the reaction [Angiotensin II results in decreased expression of NFE2L2 mRNA] (PMID 39218321)
- bisphenol A diglycidyl ether inhibits the reaction [the compound inhibits the reaction [[Oxygen deficiency co-treated with Blood Glucose deficiency] results in decreased expression of PPARG protein]] (PMID 27274199)
- the compound inhibits the reaction [[Oxygen deficiency co-treated with Blood Glucose deficiency] results in decreased expression of PPARG protein] (PMID 27274199)
- the compound inhibits the reaction [Angiotensin II results in increased expression of TGFB1 mRNA] (PMID 39218321)
- bisphenol A diglycidyl ether inhibits the reaction [the compound inhibits the reaction [[Oxygen deficiency co-treated with Blood Glucose deficiency] results in decreased expression of TIMP1 protein]] (PMID 27274199)
- the compound inhibits the reaction [[Oxygen deficiency co-treated with Blood Glucose deficiency] results in decreased expression of TIMP1 protein] (PMID 27274199)
- the compound inhibits the reaction [Cisplatin results in increased expression of TNF protein] (PMID 34569348)

Effects on cell and tissue processes:
- the compound inhibits the reaction [Cisplatin results in increased detection of oxidative stress], in Kidney (PMID 34569348)
- the compound inhibits the reaction [Cisplatin results in increased necrotic cell death], in Kidney (PMID 34569348)
- the compound results in increased negative regulation of estradiol secretion, in Granulosa Cells (PMID 29899696)
- the compound inhibits the reaction [Angiotensin II results in increased negative regulation of superoxide dismutase activity], in Heart, Fibroblasts (PMID 39218321)
- the compound inhibits the reaction [Angiotensin II results in increased positive regulation of apoptotic process], in Heart, Fibroblasts (PMID 39218321)
- the compound inhibits the reaction [Angiotensin II results in increased positive regulation of fibroblast migration], in Heart, Fibroblasts (PMID 39218321)
- the compound inhibits the reaction [Angiotensin II results in increased positive regulation of lipid catabolic process], in Heart, Fibroblasts (PMID 39218321)
- bisphenol A diglycidyl ether inhibits the reaction [the compound inhibits the reaction [[Oxygen deficiency co-treated with Blood Glucose deficiency] results in increased positive regulation of neuron death]], in Cerebral Cortex (PMID 27274199)
- the compound inhibits the reaction [[Oxygen deficiency co-treated with Blood Glucose deficiency] results in increased positive regulation of neuron death], in Cerebral Cortex (PMID 27274199)
- bisphenol A diglycidyl ether inhibits the reaction [the compound inhibits the reaction [[Oxygen deficiency co-treated with Blood Glucose deficiency] results in increased positive regulation of p38MAPK cascade]], in Cerebral Cortex (PMID 27274199)
- the compound inhibits the reaction [[Oxygen deficiency co-treated with Blood Glucose deficiency] results in increased positive regulation of p38MAPK cascade], in Cerebral Cortex (PMID 27274199)
- the compound inhibits the reaction [Angiotensin II results in increased positive regulation of response to oxidative stress], in Heart, Fibroblasts (PMID 39218321)
- [bisphenol A diglycidyl ether results in decreased response to triterpenoid] which results in decreased susceptibility to the compound, in Cerebral Cortex (PMID 27274199)
- the compound inhibits the reaction [Cisplatin results in decreased superoxide dismutase activity], in Kidney (PMID 34569348)
- the compound inhibits the reaction [[Cisplatin affects urate metabolic process] which results in increased abundance of Uric Acid], in Serum (PMID 34569348)

Compound: Ursolic Acid (MeSH D000097245)
